# TRPM6
Organism: Homo sapiens
Protein name: Transient receptor potential cation channel subfamily M member 6

Ligands in cell-cell communication lists:
Calcium: listed by MEBOCOST; metabolite receptor; channel
UMOD (Uromodulin): listed by ConnectomeDB2025; PMID 30139743